Type: small molecule
Organism: Homo sapiens

Curated causal relations that act on it:
DCK (Deoxycytidine kinase) down-regulates the quantity of [this small molecule] by chemical modification.
  Evidence (PMID 20637175; Homo sapiens): Human deoxycytidine kinase (dCK4; EC 2.7.1.74) catalyzes the phosphorylation of 2′-deoxycytidine (dCyd), 2′-deoxyadenosine and 2′-deoxyguanosine to their corresponding monophosphate forms, using ATP or UTP as phosphoryl donors. This reaction is the first and rate-limiting step of the deoxyribonucleoside salvage pathway, which provides deoxynucleoside triphosphates for DNA replication and repair as an alternative to de novo nucleotide synthesis

DGUOK (Deoxyguanosine kinase, mitochondrial) down-regulates the quantity of [this small molecule] by chemical modification.
  Evidence (PMID 17073823; Homo sapiens): DGUOK [dG (deoxyguanosine) kinase] is one of the two mitochondrial deoxynucleoside salvage pathway enzymes involved in precursor synthesis for mtDNA (mitochondrial DNA) replication. DGUOK is responsible for the initial rate-limiting phosphorylation of the purine deoxynucleosides, using a nucleoside triphosphate as phosphate donor.

Regulated entity: 2'-deoxyadenosine
Identifier: CHEBI:17256